# SMC3
Organism: Homo sapiens

Complexes listed under this subunit:
1. RAD21 x2, SMC3 x2 [PDB; PDB:8roi, PDB:8roh, PDB:8rok, PDB:8roj, PDB:8rol]
2. Meiotic cohesin complex: REC8, SYCP3, SMC1B, SMC3 [Compleat; PMID 12759374]
3. cohesin complex: RAD21, WAPL, CDCA5, SMC3 [Compleat; PMID 9506951, 19468298, 15837422, 17113138]
4. Cohesin complex, incomplete (Smc3, Sycp1, Crest/Ss18I1): SS18L1, SYCP1, SMC3 [Compleat; PMID 15870106]
5. Nuclear meiotic cohesin complex, REC8 variant: REC8, SMC1B, STAG3, SMC3 [ComplexPortal; PMID 24797474, 30479058, 14755292, 32409525]
6. Nuclear meiotic cohesin complex, RAD21 variant: RAD21, SMC1B, STAG3, SMC3 [ComplexPortal; PMID 24797474, 30479058, 14755292, 32409525]
7. Nuclear meiotic cohesin complex, RAD21L1 variant: SMC1B, RAD21L1, STAG3, SMC3 [ComplexPortal; PMID 24797474, 30479058, 14755292, 32409525]